Ethanol
Girardia dorotocephala, Comparative Toxicogenomics Database, MeSH D000431

Effects on cell and tissue processes:
- [Ethanol results in decreased sensory processing] which results in decreased negative phototaxis, in Head (PMID 34791476)
